Mitogen-activated protein kinase kinase kinase 9 (MAP3K9, UniProt P80192)

Organism: Homo sapiens
EC: 2.7.11.25

Function:
Activates the JUN N-terminal pathway

Regulation:
Dual specificity mitogen-activated protein kinase kinase 6 activates (+) Mitogen-activated protein kinase kinase kinase 9
Mitogen-activated protein kinase kinase kinase 9 activates (+) Dual specificity mitogen-activated protein kinase kinase 6
Dual specificity mitogen-activated protein kinase kinase 4 activates (+) Mitogen-activated protein kinase kinase kinase 9
Mitogen-activated protein kinase kinase kinase 9 activates (+) Dual specificity mitogen-activated protein kinase kinase 4
Ras-related C3 botulinum toxin substrate 1 activates (+) Mitogen-activated protein kinase kinase kinase 9
Cell division control protein 42 homolog activates (+) Mitogen-activated protein kinase kinase kinase 9